Kinetic measurements of one enzymatic reaction (part 2 of 3)
SARS coronavirus: SARS coronavirus main proteinase (EC 3.4.22.69), 1a (P0C6U8), rep (P0C6X7). Source: Development of potent dipeptide-type SARS-CoV 3CL protease inhibitors with novel P3 scaffolds: design, synthesis, biological evaluation, and docking studies (PMID 23994330).
  - H2O + Dabcyl-KTSAVLQSGFRKME-Edans => Dabcyl-KTSAVLQ + SGFRKME-Edans; inhibited by N-((S)-1-(((S)-1-(Benzo[d]thiazol-2-yl)-1-oxo-3-((S)-2-oxopyrrolidin-3-yl)propan-2-yl)amino)-4-methyl-1-oxopentan-2-yl)-5-oxopyrrolidine-2-carboxamide; rate law Inhibition; recombinant; pH 7.4, 25 °C; concentration(unknown compound) 1e-07 M, Ki(N-((S)-1-(((S)-1-(Benzo[d]thiazol-2-yl)-1-oxo-3-((S)-2-oxopyrrolidin-3-yl)propan-2-yl)amino)-4-methyl-1-oxopentan-2-yl)-5-oxopyrrolidine-2-carboxamide) 2.7e-06 M, concentration(N-((S)-1-(((S)-1-(Benzo[d]thiazol-2-yl)-1-oxo-3-((S)-2-oxopyrrolidin-3-yl)propan-2-yl)amino)-4-methyl-1-oxopentan-2-yl)-5-oxopyrrolidine-2-carboxamide) 0 to 0.0002 M, concentration(Dabcyl-KTSAVLQSGFRKME-Edans) 1e-05 M
  - Dabcyl-KTSAVLQSGFRKME-Edans + H2O => SGFRKME-Edans + Dabcyl-KTSAVLQ; inhibited by N-((S)-1-(((S)-1-(Benzo[d]thiazol-2-yl)-1-oxo-3-((S)-2-oxopyrrolidin-3-yl)propan-2-yl)amino)-4-methyl-1-oxopentan-2-yl)-5-methoxy-1H-indole-2-carboxamide; rate law Inhibition; recombinant; pH 7.4, 25 °C; concentration(unknown compound) 1e-07 M, concentration(Dabcyl-KTSAVLQSGFRKME-Edans) 1e-05 M, Ki(N-((S)-1-(((S)-1-(Benzo[d]thiazol-2-yl)-1-oxo-3-((S)-2-oxopyrrolidin-3-yl)propan-2-yl)amino)-4-methyl-1-oxopentan-2-yl)-5-methoxy-1H-indole-2-carboxamide) 6.7e-08 M, concentration(N-((S)-1-(((S)-1-(Benzo[d]thiazol-2-yl)-1-oxo-3-((S)-2-oxopyrrolidin-3-yl)propan-2-yl)amino)-4-methyl-1-oxopentan-2-yl)-5-methoxy-1H-indole-2-carboxamide) 0 to 0.0002 M
  - H2O + Dabcyl-KTSAVLQSGFRKME-Edans => Dabcyl-KTSAVLQ + SGFRKME-Edans; inhibited by N-((S)-1-(((S)-1-(Benzo[d]thiazol-2-yl)-1-oxo-3-((S)-2-oxopyrrolidin-3-yl)propan-2-yl)amino)-4-methyl-1-oxopentan-2-yl)-5-hydroxy-1H-indole-2-carboxamide; rate law Inhibition; recombinant; pH 7.4, 25 °C; concentration(Dabcyl-KTSAVLQSGFRKME-Edans) 1e-05 M, concentration(unknown compound) 1e-07 M, Ki(N-((S)-1-(((S)-1-(Benzo[d]thiazol-2-yl)-1-oxo-3-((S)-2-oxopyrrolidin-3-yl)propan-2-yl)amino)-4-methyl-1-oxopentan-2-yl)-5-hydroxy-1H-indole-2-carboxamide) 1.6e-07 M, concentration(N-((S)-1-(((S)-1-(Benzo[d]thiazol-2-yl)-1-oxo-3-((S)-2-oxopyrrolidin-3-yl)propan-2-yl)amino)-4-methyl-1-oxopentan-2-yl)-5-hydroxy-1H-indole-2-carboxamide) 0 to 0.0002 M
  - Dabcyl-KTSAVLQSGFRKME-Edans + H2O => SGFRKME-Edans + Dabcyl-KTSAVLQ; inhibited by N-((S)-1-(((S)-1-(Benzo[d]thiazol-2-yl)-1-oxo-3-((S)-2-oxopyrrolidin-3-yl)propan-2-yl)amino)-4-methyl-1-oxopentan-2-yl)-5-chloro-1H-indole-2-carboxamide; rate law Inhibition; recombinant; pH 7.4, 25 °C; Ki(N-((S)-1-(((S)-1-(Benzo[d]thiazol-2-yl)-1-oxo-3-((S)-2-oxopyrrolidin-3-yl)propan-2-yl)amino)-4-methyl-1-oxopentan-2-yl)-5-chloro-1H-indole-2-carboxamide) 2.8e-08 M, concentration(N-((S)-1-(((S)-1-(Benzo[d]thiazol-2-yl)-1-oxo-3-((S)-2-oxopyrrolidin-3-yl)propan-2-yl)amino)-4-methyl-1-oxopentan-2-yl)-5-chloro-1H-indole-2-carboxamide) 0 to 0.0002 M, concentration(unknown compound) 1e-07 M, concentration(Dabcyl-KTSAVLQSGFRKME-Edans) 1e-05 M
  - Dabcyl-KTSAVLQSGFRKME-Edans + H2O => SGFRKME-Edans + Dabcyl-KTSAVLQ; inhibited by N-((S)-1-(((S)-1-(Benzo[d]thiazol-2-yl)-1-oxo-3-((S)-2-oxopyrrolidin-3-yl)propan-2-yl)amino)-4-methyl-1-oxopentan-2-yl)-4-methoxy-1H-indole-2-carboxamide; rate law Inhibition; recombinant; pH 7.4, 25 °C; concentration(unknown compound) 1e-07 M, concentration(N-((S)-1-(((S)-1-(Benzo[d]thiazol-2-yl)-1-oxo-3-((S)-2-oxopyrrolidin-3-yl)propan-2-yl)amino)-4-methyl-1-oxopentan-2-yl)-4-methoxy-1H-indole-2-carboxamide) 0 to 0.0002 M, concentration(Dabcyl-KTSAVLQSGFRKME-Edans) 1e-05 M, Ki(N-((S)-1-(((S)-1-(Benzo[d]thiazol-2-yl)-1-oxo-3-((S)-2-oxopyrrolidin-3-yl)propan-2-yl)amino)-4-methyl-1-oxopentan-2-yl)-4-methoxy-1H-indole-2-carboxamide) 6.3e-09 M
  - Dabcyl-KTSAVLQSGFRKME-Edans + H2O => Dabcyl-KTSAVLQ + SGFRKME-Edans; inhibited by N-((S)-1-(((S)-1-(Benzo[d]thiazol-2-yl)-1-oxo-3-((S)-2-oxopyrrolidin-3-yl)propan-2-yl)amino)-4-methyl-1-oxopentan-2-yl)-4-isopropoxy-1H-indole-2-carboxamide; rate law Inhibition; recombinant; pH 7.4, 25 °C; concentration(Dabcyl-KTSAVLQSGFRKME-Edans) 1e-05 M, Ki(N-((S)-1-(((S)-1-(Benzo[d]thiazol-2-yl)-1-oxo-3-((S)-2-oxopyrrolidin-3-yl)propan-2-yl)amino)-4-methyl-1-oxopentan-2-yl)-4-isopropoxy-1H-indole-2-carboxamide) 4.8e-08 M, concentration(unknown compound) 1e-07 M, concentration(N-((S)-1-(((S)-1-(Benzo[d]thiazol-2-yl)-1-oxo-3-((S)-2-oxopyrrolidin-3-yl)propan-2-yl)amino)-4-methyl-1-oxopentan-2-yl)-4-isopropoxy-1H-indole-2-carboxamide) 0 to 0.0002 M
  - H2O + Dabcyl-KTSAVLQSGFRKME-Edans => SGFRKME-Edans + Dabcyl-KTSAVLQ; inhibited by N-((S)-1-(((S)-1-(Benzo[d]thiazol-2-yl)-1-oxo-3-((S)-2-oxopyrrolidin-3-yl)propan-2-yl)amino)-4-methyl-1-oxopentan-2-yl)-4-isobutoxy-1H-indole-2-carboxamide; rate law Inhibition; recombinant; pH 7.4, 25 °C; Ki(N-((S)-1-(((S)-1-(Benzo[d]thiazol-2-yl)-1-oxo-3-((S)-2-oxopyrrolidin-3-yl)propan-2-yl)amino)-4-methyl-1-oxopentan-2-yl)-4-isobutoxy-1H-indole-2-carboxamide) 3e-08 M, concentration(N-((S)-1-(((S)-1-(Benzo[d]thiazol-2-yl)-1-oxo-3-((S)-2-oxopyrrolidin-3-yl)propan-2-yl)amino)-4-methyl-1-oxopentan-2-yl)-4-isobutoxy-1H-indole-2-carboxamide) 0 to 0.0002 M, concentration(unknown compound) 1e-07 M, concentration(Dabcyl-KTSAVLQSGFRKME-Edans) 1e-05 M
  - H2O + Dabcyl-KTSAVLQSGFRKME-Edans => Dabcyl-KTSAVLQ + SGFRKME-Edans; inhibited by N-((S)-1-(((S)-1-(Benzo[d]thiazol-2-yl)-1-oxo-3-((S)-2-oxopyrrolidin-3-yl)propan-2-yl)amino)-4-methyl-1-oxopentan-2-yl)-4-hydroxy-1H-indole-2-carboxamide; rate law Inhibition; recombinant; pH 7.4, 25 °C; concentration(Dabcyl-KTSAVLQSGFRKME-Edans) 1e-05 M, Ki(N-((S)-1-(((S)-1-(Benzo[d]thiazol-2-yl)-1-oxo-3-((S)-2-oxopyrrolidin-3-yl)propan-2-yl)amino)-4-methyl-1-oxopentan-2-yl)-4-hydroxy-1H-indole-2-carboxamide) 2.6e-08 M, concentration(N-((S)-1-(((S)-1-(Benzo[d]thiazol-2-yl)-1-oxo-3-((S)-2-oxopyrrolidin-3-yl)propan-2-yl)amino)-4-methyl-1-oxopentan-2-yl)-4-hydroxy-1H-indole-2-carboxamide) 0 to 0.0002 M, concentration(unknown compound) 1e-07 M
  - H2O + Dabcyl-KTSAVLQSGFRKME-Edans => Dabcyl-KTSAVLQ + SGFRKME-Edans; inhibited by N-((S)-1-(((S)-1-(Benzo[d]thiazol-2-yl)-1-oxo-3-((S)-2-oxopyrrolidin-3-yl)propan-2-yl)amino)-4-methyl-1-oxopentan-2-yl)-3-ethyl-5-methoxy-1H-indole-2-carboxamide; rate law Inhibition; recombinant; pH 7.4, 25 °C; concentration(Dabcyl-KTSAVLQSGFRKME-Edans) 1e-05 M, Ki(N-((S)-1-(((S)-1-(Benzo[d]thiazol-2-yl)-1-oxo-3-((S)-2-oxopyrrolidin-3-yl)propan-2-yl)amino)-4-methyl-1-oxopentan-2-yl)-3-ethyl-5-methoxy-1H-indole-2-carboxamide) 7.5e-06 M, concentration(unknown compound) 1e-07 M, concentration(N-((S)-1-(((S)-1-(Benzo[d]thiazol-2-yl)-1-oxo-3-((S)-2-oxopyrrolidin-3-yl)propan-2-yl)amino)-4-methyl-1-oxopentan-2-yl)-3-ethyl-5-methoxy-1H-indole-2-carboxamide) 0 to 0.0002 M
SARS coronavirus: SARS coronavirus main proteinase (EC 3.4.22.69), 1a (P0C6U8), rep (P0C6X7). Source: Dynamically-driven enhancement of the catalytic machinery of the SARS 3C-like protease by the S284-T285-I286/A mutations on the extra domain (PMID 25036652).
  - Dabcyl-KTSAVLQSGFRKME-Edans + H2O => Dabcyl-KTSAVLQ + SGFRKME-Edans
  values for mutant 3CLpro (S284-T285-I286/A), pH 6.0: Km(Dabcyl-KTSAVLQSGFRKME-Edans) 2.33e-05 M, kcat(Dabcyl-KTSAVLQSGFRKME-Edans) 1.4 s^-1
SARS coronavirus: SARS coronavirus main proteinase (EC 3.4.22.69), 1a (P0C6U8), rep (P0C6X7). Source: α-Ketoamides as Broad- Spectrum Inhibitors of Coronavirus and Enterovirus Replication: Structure-Based Design, Synthesis, and Activity Assessment (PMID 32045235).
  - Dabcyl-KTSAVLQSGFRKME-Edans + H2O => SGFRKME-Edans + Dabcyl-KTSAVLQ; inhibited by (S)-N-((S)-4-(Benzylamino)-3,4-dioxo-1-((S)-2-oxopyrrolidin-3-yl)butan-2-yl)-2-cinnamamido-4-methylpentanamide
  - Dabcyl-KTSAVLQSGFRKME-Edans + H2O => SGFRKME-Edans + Dabcyl-KTSAVLQ; inhibited by (S)-N-((S)-4-(Benzylamino)-3,4-dioxo-1-((S)-2-oxopyrrolidin-3-yl)butan-2-yl)-2-cinnamamidohexanamide
  - Dabcyl-KTSAVLQSGFRKME-Edans + H2O => SGFRKME-Edans + Dabcyl-KTSAVLQ; inhibited by (S)-N-((S)-4-(Benzylamino)-3,4-dioxo-1-((S)-2-oxopyrrolidin-3-yl)butan-2-yl)-2-cinnamamidopent-4-ynamide
  - Dabcyl-KTSAVLQSGFRKME-Edans + H2O => Dabcyl-KTSAVLQ + SGFRKME-Edans; inhibited by (S)-N-Benzyl-3-((S)-2-cinnamamido-2-cyclopropylacetamido)-2-oxo-4-((S)-2-oxopyrrolidin-3-yl)butanamide
  - H2O + Dabcyl-KTSAVLQSGFRKME-Edans => Dabcyl-KTSAVLQ + SGFRKME-Edans; inhibited by (S)-N-Benzyl-3-((S)-2-cinnamamido-3-cyclopropylpropanamido)-2-oxo-4-((S)-2-oxopyrrolidin-3-yl)butanamide
  - Dabcyl-KTSAVLQSGFRKME-Edans + H2O => Dabcyl-KTSAVLQ + SGFRKME-Edans; inhibited by (S)-N-(tert-Butyl)-3-((S)-2-cinnamamido-3-phenylpropanamido)-2-oxo-4-((S)-2-oxopyrrolidin-3-yl)butanamide
  - Dabcyl-KTSAVLQSGFRKME-Edans + H2O => Dabcyl-KTSAVLQ + SGFRKME-Edans; inhibited by (S)-N-((S)-4-(Isobutylamino)-3,4-dioxo-1-((S)-2-oxopyrrolidin-3-yl)butan-2-yl)-2-cinnamamido-4-methylpentanamide
  - Dabcyl-KTSAVLQSGFRKME-Edans + H2O => Dabcyl-KTSAVLQ + SGFRKME-Edans; inhibited by N-((S)-1-(((S)-4-(Benzylamino)-3,4-dioxo-1-((S)-2-oxopyrrolidin-3-yl)butan-2-yl)amino)-1-oxo-3-phenylpropan-2-yl)-2,3-dihydrobenzo[b][1,4]dioxine-6-carboxamide
  - Dabcyl-KTSAVLQSGFRKME-Edans + H2O => Dabcyl-KTSAVLQ + SGFRKME-Edans; inhibited by N-((S)-1-(((S)-4-(Benzylamino)-3,4-dioxo-1-((S)-2-oxopyrrolidin-3-yl)butan-2-yl)amino)-1-oxo-3-phenylpropan-2-yl)benzofuran-2-carboxamide
  - Dabcyl-KTSAVLQSGFRKME-Edans + H2O => Dabcyl-KTSAVLQ + SGFRKME-Edans; inhibited by N-((S)-1-(((S)-4-(Benzylamino)-3,4-dioxo-1-((S)-2-oxopyrrolidin-3-yl)butan-2-yl)amino)-1-oxo-3-phenylpropan-2-yl)benzo[b]thiophene-2-carboxamide
  - H2O + Dabcyl-KTSAVLQSGFRKME-Edans => Dabcyl-KTSAVLQ + SGFRKME-Edans; inhibited by N-((S)-1-(((S)-4-(Benzylamino)-3,4-dioxo-1-((S)-2-oxopyrrolidin-3-yl)butan-2-yl)amino)-1-oxo-3-phenylpropan-2-yl)-6-bromoimidazo[1,2-a]pyridine-2-carboxamide
SARS coronavirus: SARS coronavirus main proteinase (EC 3.4.22.69), 1a (P0C6U8), rep (P0C6X7), 1a (P0C6U8), rep (P0C6X7). Source: Structure-based design and synthesis of highly potent SARS-CoV 3CL protease inhibitors (PMID 17722121).
  - H2O + Dabcyl-KTSAVLQSGFRKME-Edans => SGFRKME-Edans + Dabcyl-KTSAVLQ; inhibited by (2S,3R,4R,5S)-1,6-Bis(1H-indol-3-yl)-2,5-bis[(benzyloxycarbonyl)amino]hexane-3,4-diol; rate law Competitive inhibition; recombinant; 25 °C; concentration(Dabcyl-KTSAVLQSGFRKME-Edans) 8e-06 to 4e-05 M, Ki((2S,3R,4R,5S)-1,6-Bis(1H-indol-3-yl)-2,5-bis[(benzyloxycarbonyl)amino]hexane-3,4-diol) 3.4e-07 ± 4.2e-08 M, concentration(unknown compound) 5e-08 M
  - H2O + Dabcyl-KTSAVLQSGFRKME-Edans => Dabcyl-KTSAVLQ + SGFRKME-Edans; inhibited by Benzyl [(7S,8R,9R,10S)-8,9-dihydroxy-7,10-bis(1H-indol-3-ylmethyl)-1,16-dimethyl-4,13-bis(1-methylethyl)-2,5,12,15,18-pentaoxo-20-phenyl-19-oxa-3,6,11,14,17-pentaazaicos-1-yl]carbamate
  - Dabcyl-KTSAVLQSGFRKME-Edans + H2O => SGFRKME-Edans + Dabcyl-KTSAVLQ; inhibited by (2S,3R,4R,5S)-1,6-Bis(1H-indol-3-yl)-2,5-bis[(benzyloxycarbonyl)amino]hexane-3,4-diol
  - Dabcyl-KTSAVLQSGFRKME-Edans + H2O => Dabcyl-KTSAVLQ + SGFRKME-Edans; inhibited by Dibenzyl [(2S,5S,8S,9R,10R,11S,14S,17S)-8,11-dibenzyl-9,10-dihydroxy-5,14-diisopropyl-3,6,13,16-tetraoxo-4,7,12,15-tetraazaoctadecane-2,17-diyl]biscarbamate
  - H2O + Dabcyl-KTSAVLQSGFRKME-Edans => Dabcyl-KTSAVLQ + SGFRKME-Edans; inhibited by Dibenzyl ((2S,8S,9R,10R,11S,17S)-8,11-dibenzyl-9,10-dihydroxy-5,14-bis(hydroxymethyl)-3,6,13,16-tetraoxo-4,7,12,15-tetraazaoctadecane-2,17-diyl)dicarbamate
  - H2O + Dabcyl-KTSAVLQSGFRKME-Edans => Dabcyl-KTSAVLQ + SGFRKME-Edans; inhibited by Dibenzyl ((2S,8S,9R,10R,11S,17S)-8,11-dibenzyl-9,10-dihydroxy-5,14-bis(1-hydroxyethyl)-3,6,13,16-tetraoxo-4,7,12,15-tetraazaoctadecane-2,17-diyl)dicarbamate
  - H2O + Dabcyl-KTSAVLQSGFRKME-Edans => Dabcyl-KTSAVLQ + SGFRKME-Edans; inhibited by Benzyl {(5S,8S,9R,10R,11S,14S,15S)-8,11-dibenzyl-5-[(2S)-butan-2-yl]-9,10-dihydroxy-15-methyl-3,6,13-trioxo-1-phenyl-2-oxa-4,7,12-triazaheptadecan-14-yl}carbamate
  - Dabcyl-KTSAVLQSGFRKME-Edans + H2O => Dabcyl-KTSAVLQ + SGFRKME-Edans; inhibited by Dibenzyl ((2S,5S,8S,9R,10R,11S,14S,17S)-8,11-dibenzyl-5,14-bis((R)-1-(tert-butoxy)ethyl)-9,10-dihydroxy-3,6,13,16-tetraoxo-4,7,12,15-tetraazaoctadecane-2,17-diyl)dicarbamate
SARS coronavirus: SARS coronavirus main proteinase (EC 3.4.22.69), 1a (P0C6U8), rep (P0C6X7), rep (P0C6X7), 1a (P0C6U8). Source: Long-range cooperative interactions modulate dimerization in SARS 3CLpro (PMID 17154528).
  - Dabcyl-KTSAVLQSGFRKME-Edans + H2O => Dabcyl-KTSAVLQ + SGFRKME-Edans
  - H2O + Dabcyl-KTSAVLQSGFRKME-Edans => SGFRKME-Edans + Dabcyl-KTSAVLQ
  values for wildtype 3CLpro (aa 3241-3546), pH 7.4, 25.0 °C: Km(Dabcyl-KTSAVLQSGFRKME-Edans) 5.642e-05 M, kcat(Dabcyl-KTSAVLQSGFRKME-Edans) 0.643 s^-1, kcat/Km(Dabcyl-KTSAVLQSGFRKME-Edans) 1.14e+04 M^-1 s^-1
  values for mutant 3CLpro S139A (aa 3241-3546), pH 7.4, 25.0 °C: Km(Dabcyl-KTSAVLQSGFRKME-Edans) 6.135e-05 M, kcat(Dabcyl-KTSAVLQSGFRKME-Edans) 0.615 s^-1, kcat/Km(Dabcyl-KTSAVLQSGFRKME-Edans) 1.002e+04 M^-1 s^-1
  values for mutant 3CLpro S144A (aa 3241-3546), pH 7.4, 25.0 °C: Km(Dabcyl-KTSAVLQSGFRKME-Edans) 6.021e-05 M, kcat(Dabcyl-KTSAVLQSGFRKME-Edans) 0.344 s^-1, kcat/Km(Dabcyl-KTSAVLQSGFRKME-Edans) 5710 M^-1 s^-1
  values for mutant 3CLpro S147A (aa 3241-3546), pH 7.4, 25.0 °C: Km(Dabcyl-KTSAVLQSGFRKME-Edans) 5.287e-05 M, kcat(Dabcyl-KTSAVLQSGFRKME-Edans) 0.004 s^-1, kcat/Km(Dabcyl-KTSAVLQSGFRKME-Edans) 75 M^-1 s^-1
SARS coronavirus: SARS coronavirus main proteinase (EC 3.4.22.69), 1a (P0C6U8), rep (P0C6X7), rep (P0C6X7), 1a (P0C6U8). Source: Steady-state and pre-steady-state kinetic evaluation of severe acute respiratory syndrome coronavirus (SARS-CoV) 3CLpro cysteine protease: development of an ion-pair model for catalysis (PMID 18237196).
  - Dabcyl-KTSAVLQSGFRKME-Edans + H2O => SGFRKME-Edans + Dabcyl-KTSAVLQ; recombinant; pH 7, 22 °C; kcat 3.7 ± 0.1, Km(Dabcyl-KTSAVLQSGFRKME-Edans) 44 ± 7, concentration(unknown compound) 2.5e-08 M, kcat/Km(Dabcyl-KTSAVLQSGFRKME-Edans) 9e+04 ± 1.1e+04 M^-1 s^-1
SARS coronavirus: SARS coronavirus main proteinase (EC 3.4.22.69), rep (P0C6X7), 1a (P0C6U8). Source: Stable benzotriazole esters as mechanism-based inactivators of the severe acute respiratory syndrome 3CL protease (PMID 16638531).
  - H2O + Dabcyl-KTSAVLQSGFRKME-Edans => SGFRKME-Edans + Dabcyl-KTSAVLQ; inhibited by 2-Aminobenzoic acid benzotriazol-1-yl ester; rate law Irreversible inactivation; recombinant; pH 7, 25 °C; concentration(unknown compound) 1.5e-08 M, concentration(2-Aminobenzoic acid benzotriazol-1-yl ester) 2e-08 to 2e-07 M, Ki(2-Aminobenzoic acid benzotriazol-1-yl ester) 1.95e-08 M, kinact/Ki(2-Aminobenzoic acid benzotriazol-1-yl ester) 0.082 M^-1 s^-1, concentration(Dabcyl-KTSAVLQSGFRKME-Edans) 6e-06 M, kinact 0.0016 s^-1
  - H2O + Dabcyl-KTSAVLQSGFRKME-Edans => SGFRKME-Edans + Dabcyl-KTSAVLQ; inhibited by 4-Dimethylamino-benzoic acid benzotriazol-1-yl ester; rate law Irreversible inactivation; recombinant; pH 7, 25 °C; kinact/Ki(4-Dimethylamino-benzoic acid benzotriazol-1-yl ester) 0.0747 M^-1 s^-1, kinact 0.0013 s^-1, Ki(4-Dimethylamino-benzoic acid benzotriazol-1-yl ester) 1.74e-08 M, concentration(4-Dimethylamino-benzoic acid benzotriazol-1-yl ester) 2e-08 to 2e-07 M, concentration(unknown compound) 1.5e-08 M, concentration(Dabcyl-KTSAVLQSGFRKME-Edans) 6e-06 M
  - Dabcyl-KTSAVLQSGFRKME-Edans + H2O => Dabcyl-KTSAVLQ + SGFRKME-Edans; inhibited by 1H-Indole-2-carboxylic acid benzotriazol-1-yl ester; rate law Irreversible inactivation; recombinant; pH 7, 25 °C; Ki(1H-Indole-2-carboxylic acid benzotriazol-1-yl ester) 1.23e-08 M, kinact 0.0009 s^-1, concentration(Dabcyl-KTSAVLQSGFRKME-Edans) 6e-06 M, concentration(unknown compound) 1.5e-08 M, kinact/Ki(1H-Indole-2-carboxylic acid benzotriazol-1-yl ester) 0.0732 M^-1 s^-1, concentration(1H-Indole-2-carboxylic acid benzotriazol-1-yl ester) 2e-08 to 2e-07 M
  - H2O + Dabcyl-KTSAVLQSGFRKME-Edans => SGFRKME-Edans + Dabcyl-KTSAVLQ; inhibited by 2-(Benzotriazol-1-yl)-1-[4-(methylamino)phenyl]ethanone; rate law Competitive inhibition; recombinant; pH 7, 25 °C; concentration(unknown compound) 1.5e-08 M, Ki(2-(Benzotriazol-1-yl)-1-[4-(methylamino)phenyl]ethanone) 4.5e-06 M, concentration(Dabcyl-KTSAVLQSGFRKME-Edans) 6e-06 M
SARS coronavirus: SARS coronavirus main proteinase (EC 3.4.22.69), rep (P0C6X7), 1a (P0C6U8). Source: Specific plant terpenoids and lignoids possess potent antiviral activities against severe acute respiratory syndrome coronavirus (PMID 17663539).
  - Dabcyl-KTSAVLQSGFRKME-Edans + H2O => SGFRKME-Edans + Dabcyl-KTSAVLQ; inhibited by Niclosamide
SARS coronavirus: SARS coronavirus main proteinase (EC 3.4.22.69), rep (P0C6X7), 1a (P0C6U8). Source: Development of broad-spectrum halomethyl ketone inhibitors against coronavirus main protease 3CL(pro) (PMID 18611220).
  - H2O + Dabcyl-KTSAVLQSGFRKME-Edans => SGFRKME-Edans + Dabcyl-KTSAVLQ; inhibited by Benzyl [(2S)-4-chloro-3-oxo-1-phenyl-2-butanyl]carbamate; rate law Inhibition; recombinant; pH 7.4, 25 °C; concentration(Dabcyl-KTSAVLQSGFRKME-Edans) 5e-06 to 2e-05 M, concentration(unknown compound) 2.5e-07 M, concentration(Benzyl [(2S)-4-chloro-3-oxo-1-phenyl-2-butanyl]carbamate) 0 to 0.0015 M, rate const. 0.015 ± 0.001 s^-1, Ki(Benzyl [(2S)-4-chloro-3-oxo-1-phenyl-2-butanyl]carbamate) 3.06e-07 ± 1e-08 M
  - Dabcyl-KTSAVLQSGFRKME-Edans + H2O => Dabcyl-KTSAVLQ + SGFRKME-Edans; inhibited by Benzyl N-[(2S)-4-chloro-1-naphthalen-2-yl-3-oxobutan-2-yl]carbamate; rate law Inhibition; recombinant; pH 7.4, 25 °C; Ki(Benzyl N-[(2S)-4-chloro-1-naphthalen-2-yl-3-oxobutan-2-yl]carbamate) 3.71e-07 ± 1.5e-08 M, concentration(unknown compound) 2.5e-07 M, rate const. 0.028 ± 0.005 s^-1, concentration(Benzyl N-[(2S)-4-chloro-1-naphthalen-2-yl-3-oxobutan-2-yl]carbamate) 0 to 0.0015 M, concentration(Dabcyl-KTSAVLQSGFRKME-Edans) 5e-06 to 2e-05 M
  - Dabcyl-KTSAVLQSGFRKME-Edans + H2O => Dabcyl-KTSAVLQ + SGFRKME-Edans; inhibited by Methyl 3-((N-((benzyloxy)carbonyl)-L-valyl)amino)-5-fluoro-4-oxopentanoate; rate law Inhibition; recombinant; pH 7.4, 25 °C; rate const. 0.016 ± 0.001 s^-1, concentration(Methyl 3-((N-((benzyloxy)carbonyl)-L-valyl)amino)-5-fluoro-4-oxopentanoate) 0 to 0.0015 M, concentration(unknown compound) 2.5e-07 M, Ki(Methyl 3-((N-((benzyloxy)carbonyl)-L-valyl)amino)-5-fluoro-4-oxopentanoate) 5.12e-07 ± 2.5e-08 M, concentration(Dabcyl-KTSAVLQSGFRKME-Edans) 5e-06 to 2e-05 M
  - Dabcyl-KTSAVLQSGFRKME-Edans + H2O => SGFRKME-Edans + Dabcyl-KTSAVLQ; inhibited by 2-Methylpropyl [(3S)-1-chloro-5-methyl-2-oxohexan-3-yl]carbamate; rate law Inhibition; recombinant; pH 7.4, 25 °C; Ki(2-Methylpropyl [(3S)-1-chloro-5-methyl-2-oxohexan-3-yl]carbamate) 0.000105 ± 1.6e-05 M, concentration(unknown compound) 2.5e-07 M, concentration(Dabcyl-KTSAVLQSGFRKME-Edans) 5e-06 to 2e-05 M, concentration(2-Methylpropyl [(3S)-1-chloro-5-methyl-2-oxohexan-3-yl]carbamate) 0 to 0.0015 M
  - H2O + Dabcyl-KTSAVLQSGFRKME-Edans => SGFRKME-Edans + Dabcyl-KTSAVLQ; inhibited by Benzyl 5-[[1-[(1-amino-4-methyl-1-oxopentan-2-yl)amino]-3-methyl-1-oxobutan-2-yl]amino]-4-[(2-methylpropan-2-yl)oxycarbonylamino]-5-oxopentanoate; rate law Inhibition; recombinant; pH 7.4, 25 °C; Ki(Benzyl 5-[[1-[(1-amino-4-methyl-1-oxopentan-2-yl)amino]-3-methyl-1-oxobutan-2-yl]amino]-4-[(2-methylpropan-2-yl)oxycarbonylamino]-5-oxopentanoate) 0.000286 ± 6.2e-05 M, concentration(Dabcyl-KTSAVLQSGFRKME-Edans) 5e-06 to 2e-05 M, concentration(unknown compound) 2.5e-07 M, concentration(Benzyl 5-[[1-[(1-amino-4-methyl-1-oxopentan-2-yl)amino]-3-methyl-1-oxobutan-2-yl]amino]-4-[(2-methylpropan-2-yl)oxycarbonylamino]-5-oxopentanoate) 0 to 0.0015 M
  - H2O + Dabcyl-KTSAVLQSGFRKME-Edans => Dabcyl-KTSAVLQ + SGFRKME-Edans; inhibited by Dibenzyl ((4-(trifluoromethyl)phenyl)methylene)dicarbamate; rate law Inhibition; recombinant; pH 7.4, 25 °C; concentration(unknown compound) 2.5e-07 M, concentration(Dabcyl-KTSAVLQSGFRKME-Edans) 5e-06 to 2e-05 M, Ki(Dibenzyl ((4-(trifluoromethyl)phenyl)methylene)dicarbamate) 0.000366 ± 5.1e-05 M, concentration(Dibenzyl ((4-(trifluoromethyl)phenyl)methylene)dicarbamate) 0 to 0.0015 M
  - H2O + Dabcyl-KTSAVLQSGFRKME-Edans => SGFRKME-Edans + Dabcyl-KTSAVLQ; inhibited by N-[(Benzyloxy)carbonyl]-L-phenylalanyl-N-[(3S)-6-amino-1,1,1-trifluoro-2,6-dioxo-3-hexanyl]-L-alaninamide; rate law Inhibition; recombinant; pH 7.4, 25 °C; concentration(Dabcyl-KTSAVLQSGFRKME-Edans) 5e-06 to 2e-05 M, concentration(N-[(Benzyloxy)carbonyl]-L-phenylalanyl-N-[(3S)-6-amino-1,1,1-trifluoro-2,6-dioxo-3-hexanyl]-L-alaninamide) 0 to 0.0015 M, concentration(unknown compound) 2.5e-07 M, Ki(N-[(Benzyloxy)carbonyl]-L-phenylalanyl-N-[(3S)-6-amino-1,1,1-trifluoro-2,6-dioxo-3-hexanyl]-L-alaninamide) 0.000844 ± 0.00012 M
  - Dabcyl-KTSAVLQSGFRKME-Edans + H2O => Dabcyl-KTSAVLQ + SGFRKME-Edans; inhibited by 2-Chloro-N-(2-methoxyphenyl)-3-oxobutanamide; rate law Inhibition; recombinant; pH 7.4, 25 °C; concentration(2-Chloro-N-(2-methoxyphenyl)-3-oxobutanamide) 0 to 0.0015 M, concentration(unknown compound) 2.5e-07 M, concentration(Dabcyl-KTSAVLQSGFRKME-Edans) 5e-06 to 2e-05 M, Ki(2-Chloro-N-(2-methoxyphenyl)-3-oxobutanamide) 4.5e-06 ± 1e-06 M
  - Dabcyl-KTSAVLQSGFRKME-Edans + H2O => SGFRKME-Edans + Dabcyl-KTSAVLQ; inhibited by 2,3-Dibromo-4-(2-methyl-4-nitroanilino)-4-oxobutanoic acid; rate law Inhibition; recombinant; pH 7.4, 25 °C; concentration(Dabcyl-KTSAVLQSGFRKME-Edans) 5e-06 to 2e-05 M, concentration(2,3-Dibromo-4-(2-methyl-4-nitroanilino)-4-oxobutanoic acid) 0 to 0.0015 M, concentration(unknown compound) 2.5e-07 M, Ki(2,3-Dibromo-4-(2-methyl-4-nitroanilino)-4-oxobutanoic acid) 1.3e-05 ± 3e-06 M
SARS coronavirus: SARS coronavirus main proteinase (EC 3.4.22.69), rep (P0C6X7), 1a (P0C6U8). Source: New developments for the design, synthesis and biological evaluation of potent SARS- CoV 3CL(pro) inhibitors (PMID 19362479).
  - H2O + Dabcyl-KTSAVLQSGFRKME-Edans => SGFRKME-Edans + Dabcyl-KTSAVLQ; inhibited by Benzyl N-[(2S)-1-[[(2S)-1-[[(3S)-6-(dipropylamino)-1,1,1-trifluoro-2,6-dioxohexan-3-yl]amino]-4-methyl-1-oxopentan-2-yl]amino]-3-methyl-1-oxobutan-2-yl]carbamate; rate law Inhibition; recombinant; pH 7.4, 25 °C; Ki(Benzyl N-[(2S)-1-[[(2S)-1-[[(3S)-6-(dipropylamino)-1,1,1-trifluoro-2,6-dioxohexan-3-yl]amino]-4-methyl-1-oxopentan-2-yl]amino]-3-methyl-1-oxobutan-2-yl]carbamate) 0.000363 ± 0.000128 M
  - Dabcyl-KTSAVLQSGFRKME-Edans + H2O => Dabcyl-KTSAVLQ + SGFRKME-Edans; inhibited by Benzyl (3-methyl-1-((4-methyl-1-oxo-1-(((S)-1,1,1-trifluoro-6-morpholino-2,6-dioxohexan-3-yl)amino)pentan-2-yl)amino)-1-oxobutan-2-yl)carbamate; rate law Inhibition; recombinant; pH 7.4, 25 °C; Ki(Benzyl (3-methyl-1-((4-methyl-1-oxo-1-(((S)-1,1,1-trifluoro-6-morpholino-2,6-dioxohexan-3-yl)amino)pentan-2-yl)amino)-1-oxobutan-2-yl)carbamate) 2.1e-05 ± 4.3e-06 M
  - H2O + Dabcyl-KTSAVLQSGFRKME-Edans => Dabcyl-KTSAVLQ + SGFRKME-Edans; inhibited by Benzyl N-[(2S)-3-methyl-1-[[(2S)-4-methyl-1-oxo-1-[[(2S)-1-oxo-3-[(3S)-2-oxopyrrolidin-3-yl]-1-(1,3-thiazol-2-yl)propan-2-yl]amino]pentan-2-yl]amino]-1-oxobutan-2-yl]carbamate; rate law Inhibition; recombinant; pH 7.4, 25 °C; Ki(Benzyl N-[(2S)-3-methyl-1-[[(2S)-4-methyl-1-oxo-1-[[(2S)-1-oxo-3-[(3S)-2-oxopyrrolidin-3-yl]-1-(1,3-thiazol-2-yl)propan-2-yl]amino]pentan-2-yl]amino]-1-oxobutan-2-yl]carbamate) 2.2e-06 ± 8e-07 M
  - H2O + Dabcyl-KTSAVLQSGFRKME-Edans => SGFRKME-Edans + Dabcyl-KTSAVLQ; inhibited by Benzyl N-[(2S)-1-[[(2S)-1-[[(2S)-1-(1,3-benzothiazol-2-yl)-5-(diethylamino)-1,5-dioxopentan-2-yl]amino]-4-methyl-1-oxopentan-2-yl]amino]-3-methyl-1-oxobutan-2-yl]carbamate; rate law Inhibition; recombinant; pH 7.4, 25 °C; Ki(Benzyl N-[(2S)-1-[[(2S)-1-[[(2S)-1-(1,3-benzothiazol-2-yl)-5-(diethylamino)-1,5-dioxopentan-2-yl]amino]-4-methyl-1-oxopentan-2-yl]amino]-3-methyl-1-oxobutan-2-yl]carbamate) 4.93e-05 ± 1e-05 M
  - Dabcyl-KTSAVLQSGFRKME-Edans + H2O => SGFRKME-Edans + Dabcyl-KTSAVLQ; inhibited by Benzyl N-[(2S)-1-[[(2S)-5-(diethylamino)-1,5-dioxo-1-(1,3-thiazol-2-yl)pentan-2-yl]amino]-3-methyl-1-oxobutan-2-yl]carbamate; rate law Inhibition; recombinant; pH 7.4, 25 °C; Ki(Benzyl N-[(2S)-1-[[(2S)-5-(diethylamino)-1,5-dioxo-1-(1,3-thiazol-2-yl)pentan-2-yl]amino]-3-methyl-1-oxobutan-2-yl]carbamate) 0.000614 ± 0.000139 M
  - H2O + Dabcyl-KTSAVLQSGFRKME-Edans => Dabcyl-KTSAVLQ + SGFRKME-Edans; inhibited by Benzyl N-[(2S)-1-[[(3S)-6-(dipropylamino)-1,1,1-trifluoro-2,6-dioxohexan-3-yl]amino]-4-methyl-1-oxopentan-2-yl]carbamate; rate law Inhibition; recombinant; pH 7.4, 25 °C; Ki(Benzyl N-[(2S)-1-[[(3S)-6-(dipropylamino)-1,1,1-trifluoro-2,6-dioxohexan-3-yl]amino]-4-methyl-1-oxopentan-2-yl]carbamate) 0.000584 ± 0.000167 M
  - Dabcyl-KTSAVLQSGFRKME-Edans + H2O => Dabcyl-KTSAVLQ + SGFRKME-Edans; inhibited by Benzyl N-[(2S)-1-[[(2S)-1-[[(2S)-1-[[(3S)-6-(dipropylamino)-1,1,1-trifluoro-2,6-dioxohexan-3-yl]amino]-4-methyl-1-oxopentan-2-yl]amino]-3-methyl-1-oxobutan-2-yl]amino]-1-oxopropan-2-yl]carbamate; rate law Inhibition; recombinant; pH 7.4, 25 °C; Ki(Benzyl N-[(2S)-1-[[(2S)-1-[[(2S)-1-[[(3S)-6-(dipropylamino)-1,1,1-trifluoro-2,6-dioxohexan-3-yl]amino]-4-methyl-1-oxopentan-2-yl]amino]-3-methyl-1-oxobutan-2-yl]amino]-1-oxopropan-2-yl]carbamate) 0.000297 ± 4.9e-05 M
  - H2O + Dabcyl-KTSAVLQSGFRKME-Edans => Dabcyl-KTSAVLQ + SGFRKME-Edans; inhibited by Benzyl N-[(2S)-1-[[(2S)-5-(diethylamino)-1,5-dioxo-1-(1,3-thiazol-2-yl)pentan-2-yl]amino]-4-methyl-1-oxopentan-2-yl]carbamate; rate law Inhibition; recombinant; pH 7.4, 25 °C; Ki(Benzyl N-[(2S)-1-[[(2S)-5-(diethylamino)-1,5-dioxo-1-(1,3-thiazol-2-yl)pentan-2-yl]amino]-4-methyl-1-oxopentan-2-yl]carbamate) 0.000462 ± 0.000145 M
SARS coronavirus: SARS coronavirus main proteinase (EC 3.4.22.69), rep (P0C6X7), 1a (P0C6U8). Source: Peptide aldehyde inhibitors challenge the substrate specificity of the SARS- coronavirus main protease (PMID 21854807).
  - H2O + Dabcyl-KTSAVLQSGFRKME-Edans => SGFRKME-Edans + Dabcyl-KTSAVLQ; inhibited by Ac-NSTSQ-H; rate law Tight-binding inhibition; recombinant; pH 7.3, 22 °C; Ki(Ac-NSTSQ-H) 4.098e-05 ± 2.63e-06 M
  - H2O + Dabcyl-KTSAVLQSGFRKME-Edans => SGFRKME-Edans + Dabcyl-KTSAVLQ; inhibited by Ac-DSFDQ-H; rate law Tight-binding inhibition; recombinant; pH 7.3, 22 °C; Ki(Ac-DSFDQ-H) 4.124e-05 ± 2.25e-06 M
  - H2O + Dabcyl-KTSAVLQSGFRKME-Edans => Dabcyl-KTSAVLQ + SGFRKME-Edans; inhibited by N-Cinnamoyl-Phe-Phe; rate law Tight-binding inhibition; recombinant; pH 7.3, 22 °C; Ki(N-Cinnamoyl-Phe-Phe) 2.24e-06 ± 5.8e-07 M
SARS coronavirus: SARS coronavirus main proteinase (EC 3.4.22.69), rep (P0C6X7), 1a (P0C6U8). Source: Design, synthesis, and biological evaluation of novel dipeptide-type SARS-CoV 3CL protease inhibitors: structure-activity relationship study (PMID 23747811).
  - Dabcyl-KTSAVLQSGFRKME-Edans + H2O => SGFRKME-Edans + Dabcyl-KTSAVLQ; inhibited by tert-Butyl ((S)-1-(((S)-1-(benzo[d]thiazol-2-yl)-1-oxo-3-((S)-2-oxopyrrolidin-3-yl)propan-2-yl)amino)-4-methyl-1-oxopentan-2-yl)carbamate; rate law Inhibition; recombinant; pH 7.4, 25 °C; concentration(tert-Butyl ((S)-1-(((S)-1-(benzo[d]thiazol-2-yl)-1-oxo-3-((S)-2-oxopyrrolidin-3-yl)propan-2-yl)amino)-4-methyl-1-oxopentan-2-yl)carbamate) 0 to 0.0002 M, concentration(unknown compound) 1e-07 M, concentration(Dabcyl-KTSAVLQSGFRKME-Edans) 1e-05 M, Ki(tert-Butyl ((S)-1-(((S)-1-(benzo[d]thiazol-2-yl)-1-oxo-3-((S)-2-oxopyrrolidin-3-yl)propan-2-yl)amino)-4-methyl-1-oxopentan-2-yl)carbamate) 2.3e-05 M
  - Dabcyl-KTSAVLQSGFRKME-Edans + H2O => Dabcyl-KTSAVLQ + SGFRKME-Edans; inhibited by Benzyl ((S)-1-(((S)-1-(benzo[d]thiazol-2-yl)-1-oxo-3-((S)-2-oxopyrrolidin-3-yl)propan-2-yl)amino)-1-oxohexan-2-yl)carbamate; rate law Inhibition; recombinant; pH 7.4, 25 °C; concentration(unknown compound) 1e-07 M, concentration(Benzyl ((S)-1-(((S)-1-(benzo[d]thiazol-2-yl)-1-oxo-3-((S)-2-oxopyrrolidin-3-yl)propan-2-yl)amino)-1-oxohexan-2-yl)carbamate) 0 to 0.0002 M, concentration(Dabcyl-KTSAVLQSGFRKME-Edans) 1e-05 M, Ki(Benzyl ((S)-1-(((S)-1-(benzo[d]thiazol-2-yl)-1-oxo-3-((S)-2-oxopyrrolidin-3-yl)propan-2-yl)amino)-1-oxohexan-2-yl)carbamate) 1.6e-06 M
  - Dabcyl-KTSAVLQSGFRKME-Edans + H2O => Dabcyl-KTSAVLQ + SGFRKME-Edans; inhibited by Benzyl ((S)-1-(((S)-1-(benzo[d]thiazol-2-yl)-1-oxo-3-((S)-2-oxopyrrolidin-3-yl)propan-2-yl)amino)-3-methyl-1-oxobutan-2-yl)carbamate; rate law Inhibition; recombinant; pH 7.4, 25 °C; concentration(Dabcyl-KTSAVLQSGFRKME-Edans) 1e-05 M, concentration(unknown compound) 1e-07 M, Ki(Benzyl ((S)-1-(((S)-1-(benzo[d]thiazol-2-yl)-1-oxo-3-((S)-2-oxopyrrolidin-3-yl)propan-2-yl)amino)-3-methyl-1-oxobutan-2-yl)carbamate) 1.71e-06 M, concentration(Benzyl ((S)-1-(((S)-1-(benzo[d]thiazol-2-yl)-1-oxo-3-((S)-2-oxopyrrolidin-3-yl)propan-2-yl)amino)-3-methyl-1-oxobutan-2-yl)carbamate) 0 to 0.0002 M
  - H2O + Dabcyl-KTSAVLQSGFRKME-Edans => SGFRKME-Edans + Dabcyl-KTSAVLQ; inhibited by Benzyl ((S)-1-(((S)-1-(benzo[d]thiazol-2-yl)-1-oxo-3-((S)-2-oxopyrrolidin-3-yl)propan-2-yl)amino)-1-oxo-3-phenylpropan-2-yl)carbamate; rate law Inhibition; recombinant; pH 7.4, 25 °C; concentration(Benzyl ((S)-1-(((S)-1-(benzo[d]thiazol-2-yl)-1-oxo-3-((S)-2-oxopyrrolidin-3-yl)propan-2-yl)amino)-1-oxo-3-phenylpropan-2-yl)carbamate) 0 to 0.0002 M, Ki(Benzyl ((S)-1-(((S)-1-(benzo[d]thiazol-2-yl)-1-oxo-3-((S)-2-oxopyrrolidin-3-yl)propan-2-yl)amino)-1-oxo-3-phenylpropan-2-yl)carbamate) 1.2e-06 M, concentration(Dabcyl-KTSAVLQSGFRKME-Edans) 1e-05 M, concentration(unknown compound) 1e-07 M
  - Dabcyl-KTSAVLQSGFRKME-Edans + H2O => Dabcyl-KTSAVLQ + SGFRKME-Edans; inhibited by (S)-N-((S)-1-(Benzo[d]thiazol-2-yl)-1-oxo-3-((S)-2-oxopyrrolidin-3-yl)propan-2-yl)-4-methyl-2-(3-(pyridin-3-yl)propanamido)pentanamide; rate law Inhibition; recombinant; pH 7.4, 25 °C; concentration((S)-N-((S)-1-(Benzo[d]thiazol-2-yl)-1-oxo-3-((S)-2-oxopyrrolidin-3-yl)propan-2-yl)-4-methyl-2-(3-(pyridin-3-yl)propanamido)pentanamide) 0 to 0.0002 M, concentration(unknown compound) 1e-07 M, Ki((S)-N-((S)-1-(Benzo[d]thiazol-2-yl)-1-oxo-3-((S)-2-oxopyrrolidin-3-yl)propan-2-yl)-4-methyl-2-(3-(pyridin-3-yl)propanamido)pentanamide) 7.4e-06 M, concentration(Dabcyl-KTSAVLQSGFRKME-Edans) 1e-05 M
  - H2O + Dabcyl-KTSAVLQSGFRKME-Edans => SGFRKME-Edans + Dabcyl-KTSAVLQ; inhibited by (S)-N-((S)-1-(Benzo[d]thiazol-2-yl)-1-oxo-3-((S)-2-oxopyrrolidin-3-yl)propan-2-yl)-4-methyl-2-(2-phenoxyacetamido)pentanamide; rate law Inhibition; recombinant; pH 7.4, 25 °C; concentration(unknown compound) 1e-07 M, Ki((S)-N-((S)-1-(Benzo[d]thiazol-2-yl)-1-oxo-3-((S)-2-oxopyrrolidin-3-yl)propan-2-yl)-4-methyl-2-(2-phenoxyacetamido)pentanamide) 5.6e-07 M, concentration(Dabcyl-KTSAVLQSGFRKME-Edans) 1e-05 M, concentration((S)-N-((S)-1-(Benzo[d]thiazol-2-yl)-1-oxo-3-((S)-2-oxopyrrolidin-3-yl)propan-2-yl)-4-methyl-2-(2-phenoxyacetamido)pentanamide) 0 to 0.0002 M
  - H2O + Dabcyl-KTSAVLQSGFRKME-Edans => SGFRKME-Edans + Dabcyl-KTSAVLQ; inhibited by (S)-N-((S)-1-(Benzo[d]thiazol-2-yl)-1-oxo-3-((S)-2-oxopyrrolidin-3-yl)propan-2-yl)-2-(2-(4-methoxyphenoxy)acetamido)-4-methylpentanamide; rate law Inhibition; recombinant; pH 7.4, 25 °C; concentration(unknown compound) 1e-07 M, concentration((S)-N-((S)-1-(Benzo[d]thiazol-2-yl)-1-oxo-3-((S)-2-oxopyrrolidin-3-yl)propan-2-yl)-2-(2-(4-methoxyphenoxy)acetamido)-4-methylpentanamide) 0 to 0.0002 M, Ki((S)-N-((S)-1-(Benzo[d]thiazol-2-yl)-1-oxo-3-((S)-2-oxopyrrolidin-3-yl)propan-2-yl)-2-(2-(4-methoxyphenoxy)acetamido)-4-methylpentanamide) 1.56e-06 M, concentration(Dabcyl-KTSAVLQSGFRKME-Edans) 1e-05 M
  - H2O + Dabcyl-KTSAVLQSGFRKME-Edans => SGFRKME-Edans + Dabcyl-KTSAVLQ; inhibited by (S)-N-((S)-1-(Benzo[d]thiazol-2-yl)-1-oxo-3-((S)-2-oxopyrrolidin-3-yl)propan-2-yl)-2-(2-((3-methoxyphenyl)amino)acetamido)-4-methylpentanamide; rate law Inhibition; recombinant; pH 7.4, 25 °C; concentration((S)-N-((S)-1-(Benzo[d]thiazol-2-yl)-1-oxo-3-((S)-2-oxopyrrolidin-3-yl)propan-2-yl)-2-(2-((3-methoxyphenyl)amino)acetamido)-4-methylpentanamide) 0 to 0.0002 M, Ki((S)-N-((S)-1-(Benzo[d]thiazol-2-yl)-1-oxo-3-((S)-2-oxopyrrolidin-3-yl)propan-2-yl)-2-(2-((3-methoxyphenyl)amino)acetamido)-4-methylpentanamide) 3.9e-07 M, concentration(unknown compound) 1e-07 M, concentration(Dabcyl-KTSAVLQSGFRKME-Edans) 1e-05 M
  - H2O + Dabcyl-KTSAVLQSGFRKME-Edans => SGFRKME-Edans + Dabcyl-KTSAVLQ; inhibited by Benzyl ((S)-4-methyl-1-oxo-1-(((S)-1-oxo-3-((S)-2-oxopyrrolidin-3-yl)-1-(5-phenylthiazol-2-yl)propan-2-yl)amino)pentan-2-yl)carbamate; rate law Inhibition; recombinant; pH 7.4, 25 °C; concentration(Dabcyl-KTSAVLQSGFRKME-Edans) 1e-05 M, Ki(Benzyl ((S)-4-methyl-1-oxo-1-(((S)-1-oxo-3-((S)-2-oxopyrrolidin-3-yl)-1-(5-phenylthiazol-2-yl)propan-2-yl)amino)pentan-2-yl)carbamate) 6.6e-07 M, concentration(Benzyl ((S)-4-methyl-1-oxo-1-(((S)-1-oxo-3-((S)-2-oxopyrrolidin-3-yl)-1-(5-phenylthiazol-2-yl)propan-2-yl)amino)pentan-2-yl)carbamate) 0 to 0.0002 M, concentration(unknown compound) 1e-07 M
  - H2O + Dabcyl-KTSAVLQSGFRKME-Edans => SGFRKME-Edans + Dabcyl-KTSAVLQ; inhibited by Benzyl ((S)-4-methyl-1-oxo-1-(((S)-1-oxo-3-((S)-2-oxopyrrolidin-3-yl)-1-(5-(p-tolyl)thiazol-2-yl)propan-2-yl)amino)pentan-2-yl)carbamate; rate law Inhibition; recombinant; pH 7.4, 25 °C; concentration(Benzyl ((S)-4-methyl-1-oxo-1-(((S)-1-oxo-3-((S)-2-oxopyrrolidin-3-yl)-1-(5-(p-tolyl)thiazol-2-yl)propan-2-yl)amino)pentan-2-yl)carbamate) 0 to 0.0002 M, Ki(Benzyl ((S)-4-methyl-1-oxo-1-(((S)-1-oxo-3-((S)-2-oxopyrrolidin-3-yl)-1-(5-(p-tolyl)thiazol-2-yl)propan-2-yl)amino)pentan-2-yl)carbamate) 3.7e-05 M, concentration(unknown compound) 1e-07 M, concentration(Dabcyl-KTSAVLQSGFRKME-Edans) 1e-05 M
  - Dabcyl-KTSAVLQSGFRKME-Edans + H2O => Dabcyl-KTSAVLQ + SGFRKME-Edans; inhibited by Benzyl ((S)-1-(((S)-1-(5-(2-methoxyphenyl)thiazol-2-yl)-1-oxo-3-((S)-2-oxopyrrolidin-3-yl)propan-2-yl)amino)-4-methyl-1-oxopentan-2-yl)carbamate; rate law Inhibition; recombinant; pH 7.4, 25 °C; concentration(unknown compound) 1e-07 M, concentration(Benzyl ((S)-1-(((S)-1-(5-(2-methoxyphenyl)thiazol-2-yl)-1-oxo-3-((S)-2-oxopyrrolidin-3-yl)propan-2-yl)amino)-4-methyl-1-oxopentan-2-yl)carbamate) 0 to 0.0002 M, Ki(Benzyl ((S)-1-(((S)-1-(5-(2-methoxyphenyl)thiazol-2-yl)-1-oxo-3-((S)-2-oxopyrrolidin-3-yl)propan-2-yl)amino)-4-methyl-1-oxopentan-2-yl)carbamate) 2.5e-06 M, concentration(Dabcyl-KTSAVLQSGFRKME-Edans) 1e-05 M

Reaction: H2O + Dabcyl-KTSAVLQSGFRKME-Edans <-> Dabcyl-KTSAVLQ + SGFRKME-Edans (SABIO-RK)